Interplay between methylglyoxal (MG)-mediated glycation and S-glutathionylation pathways induced by KRIT1 (Krev interaction trapped 1) loss-of-function
Dicarbonyl Stress and S-Glutathionylation in Cerebrovascular Diseases: A Focus on Cerebral Cavernous Malformations. Cinzia Antognelli, et al. Antioxidants (Basel). 2020 Feb;9(2):124. PMC7071005, F2

Potential interplay between methylglyoxal (MG)-mediated glycation and S-glutathionylation pathways induced by KRIT1 (Krev interaction trapped 1) loss-of-function. The impairement of intracellular redox homeostasis caused by KRIT1 loss-of-function leads to a reactive oxygen species (ROS)-dependent sustained activation of the JNK-Nrf2 (c-Jun N-terminal kinase -nuclear factor erythroid 2-related factor) pathway and upregulation of downstram targets, including Glyoxalase 1 (Glo1). In turn, Glo1 upregulation results in decreased intracellular levels of cytoprotective MG adducts, including argpyrimidine (AP)-modified heat-shock proteins (HSP) 27 and 70, leading to an increased cell susceptibility to oxidative damage and mitochondria-dependent apoptosis. Concomitantly, KRIT1 loss-of-function affects the glutathione (GSH) redox system, causing a significant decrease in the GSH:GSSG redox ratio and an increase in the S-glutathionylation of important structural and regulatory proteins, including metabolic enzymes; cytoskeletal proteins; and chaperonines, such as the HSP60. A potential interplay between the MG-mediated glycation and S-glutathionylation pathways may also occur, including the modulation of the GSH:GSSG redox ratio by MG and the contribution of S-glutathionylation to ROS production and Nrf2 activation (hatched red lines), leading to a synergistic contribution to the chronic adaptive redox homeostasis and enhanced cell susceptibility to oxidative stress associated with KRIT1 loss-of-function mutations. Eventually, these synergistic pathological effects might therefore culminate in cerebral cavernous malformation (CCM) disease onset and severity. See text for details.
